RIT1 (Homo sapiens): relations recorded in Comparative Toxicogenomics Database
Pathway Commons computed the links between genes from records about chemicals. Many just mean that two genes share a chemical or a treatment in the cited papers.

RIT1 has its expression controlled by NOG [PMID 27188386].
RIT1 is affected by 1,4-phenylenediamine [PMID 16314067]; 14-Deoxy-11,12-didehydroandrographolide [PMID 22101062]; 17beta-hydroxy-5alpha-androstan-3-one [PMID 29581250]; Copper [PMID 20971185]; Delta(9)-tetrahydrocannabinol [PMID 29691375]; N(6)-dimethylallyladenine [PMID 16129123]; N(alpha)-methyl-L-tryptophan [PMID 31054353]; Rosiglitazone [PMID 25596134]; Silver [PMID 26014281]; acrylamide [PMID 32763439]; all-trans-retinoic acid [PMID 21934132, 23830798, 33167477]; azathioprine [PMID 22623647]; benzene [PMID 21843810]; benzo[a]pyrene [PMID 20064835, 20106945, 21632981, 22316170, 26238291, 27901495]; benzo[a]pyrene diol epoxide I [PMID 19150397, 20018196]; beta-naphthoflavone [PMID 19737606]; bortezomib [PMID 20977926]; cadmium dichloride [PMID 25596134]; chloroacetaldehyde [PMID 25596134]; cidofovir anhydrous [PMID 25596134]; cisplatin [PMID 25596134]; clodronic acid [PMID 25596134]; cobalt dichloride [PMID 19320972, 19376846]; copper(II) oxide [PMID 22077320]; copper(II) sulfate [PMID 19549813].
RIT1 is affected by crocidolite asbestos [PMID 18687144]; cyclosporin A [PMID 20106945, 25562108, 25596134, 27989131]; dicrotophos [PMID 28302478]; diethylstilbestrol [PMID 36621641]; dioxygen [PMID 25596134]; dorsomorphin [PMID 27188386]; ethyl methanesulfonate [PMID 23649840]; formaldehyde [PMID 23649840]; gadodiamide [PMID 20959327]; ifosfamide [PMID 25596134]; methyl methanesulfonate [PMID 23649840]; methylmercury chloride [PMID 28001369]; methylparaben [PMID 31745603]; naphthoquinone [PMID 23811387]; nickel atom [PMID 25583101]; nickel sulfate [PMID 16314067]; phenobarbital [PMID 19159669]; sulforaphane [PMID 26833863, 31838189]; trichostatin A [PMID 24935251, 26272509, 27188386]; urethane [PMID 28818685]; valproic acid [PMID 17292431, 17963808, 23179753, 24383497, 24935251, 25192806 and 4 more].